Q7TFA0+UBC
Organism: Homo sapiens
Identifier: complex of P0CG48_Q7TFA0

Regulation collected from pathway and interaction resources:
ADRM1+PSMA1+PSMA2+PSMA3+PSMA4+PSMA5+PSMA6+PSMA7+PSMB1+PSMB2+PSMB3+PSMB4+PSMB5+PSMB6+PSMB7+PSMC1+PSMC2+PSMC3+PSMC4+PSMC5+PSMC6+PSMD1+PSMD11+PSMD12+PSMD13+PSMD14+PSMD2+PSMD3+PSMD4+PSMD6+PSMD7+PSMD8+SEM1 complex inhibits Q7TFA0+UBC [SIGNOR; PMID 15571818]